Left side:
- 1-hexadecanoyl-2-octadecanoyl-sn-glycero-3-phosphocholine: CHEBI:73000; formula C42H84NO8P, charge 0; SMILES CCCCCCCCCCCCCCCCCC(=O)O[C@H](COC(=O)CCCCCCCCCCCCCCC)COP(=O)([O-])OCC[N+](C)(C)C
- 1,2-di-(9Z-octadecenoyl)-sn-glycero-3-phosphoethanolamine [1,2-dioleoyl-sn-glycero-3-phosphoethanolamine zwitterion]: CHEBI:74986; formula C41H78NO8P, charge 0; SMILES CCCCCCCC/C=C\CCCCCCCC(=O)OC[C@H](COP(=O)([O-])OCC[NH3+])OC(=O)CCCCCCC/C=C\CCCCCCCC
Right side:
- 2-octadecanoyl-sn-glycero-3-phosphocholine [2-stearoyl-sn-glycero-3-phosphocholine]: CHEBI:76076; formula C26H54NO7P, charge 0; SMILES CCCCCCCCCCCCCCCCCC(=O)O[C@H](CO)COP(=O)([O-])OCC[N+](C)(C)C
- N-hexadecanoyl-1,2-di-(9Z-octadecenoyl)-sn-glycero-3-phosphoethanolamine [N-palmitoyl-1,2-dioleoyl-sn-glycero-3-phosphoethanolamine(1−)]: CHEBI:78097; formula C57H107NO9P, charge -1; SMILES CCCCCCCC/C=C\CCCCCCCC(=O)OC[C@H](COP(=O)([O-])OCCNC(=O)CCCCCCCCCCCCCCC)OC(=O)CCCCCCC/C=C\CCCCCCCC
- H(+) [hydron]: CHEBI:15378; formula H, charge 1; SMILES [H+]
Reaction SMILES (left to right): [H][C@@](COC(=O)CCCCCCCCCCCCCCC)(COP(=O)([O-])OCC[N+](C)(C)C)OC(=O)CCCCCCCCCCCCCCCCC.CCCCCCCC/C=C\CCCCCCCC(=O)OC[C@H](COP(=O)([O-])OCC[NH3+])OC(=O)CCCCCCC/C=C\CCCCCCCC>>CCCCCCCCCCCCCCCCCC(=O)O[C@H](CO)COP(=O)([O-])OCC[N+](C)(C)C.CCCCCCCC/C=C\CCCCCCCC(=O)OC[C@H](COP(=O)([O-])OCCNC(=O)CCCCCCCCCCCCCCC)OC(=O)CCCCCCC/C=C\CCCCCCCC.[H+]
Status: approved, chemically balanced.

Enzymes curated in Swiss-Prot (2 proteins, 2 organisms):
- Mus musculus (Mouse): Pla2g4e, Cytosolic phospholipase A2 epsilon (Q50L42; physiological direction left-to-right; experimental; PMID:27399000)
- Homo sapiens (Human): PLA2G4E, Cytosolic phospholipase A2 epsilon (Q3MJ16; physiological direction left-to-right; by similarity)

Literature: PMID:27399000

These participants make up RHEA:55252: 1-hexadecanoyl-2-octadecanoyl-sn-glycero-3-phosphocholine + 1,2-di-(9Z-octadecenoyl)-sn-glycero-3-phosphoethanolamine = 2-octadecanoyl-sn-glycero-3-phosphocholine + N-hexadecanoyl-1,2-di-(9Z-octadecenoyl)-sn-glycero-3-phosphoethanolamine + H(+)
